A biochemical reaction

[Equation]
Chloroxanthin <=> Demethylspheroidene

[Compounds]
* Chloroxanthin (C15892, C40H60O)
* Demethylspheroidene (C15898, C40H58O)

[Substrate-product pairs]
* Chloroxanthin / Demethylspheroidene (RC02080)

[Pathways]
* Carotenoid biosynthesis (map00906)
* Metabolic pathways (map01100)
* Biosynthesis of secondary metabolites (map01110)

Name of this reaction: 1-hydroxy-1,2-dihydrolycopene:acceptor oxidoreductase
KEGG reaction R07534

[Enzymes]
* 1-hydroxycarotenoid 3,4-desaturase (EC 1.3.99.27)

[Orthologs]
* 1-hydroxycarotenoid 3,4-desaturase (crtD, K09845)

[Comment]
* methoxyneurosporene dehydrogenase(crtD)

[Cross-references]
* RHEA: 59339
